One subsystem of Koduru2022 - Lactobacillus salivarius ATCC 11741 (BioModels MODEL2210190008), a genome-scale metabolic model of Ligilactobacillus salivarius DSM 20555 = ATCC 11741: 4 reactions and 2 genes.

1. isoleucine transaminase, EC 2.6.1.42
   2-Oxoglutarate + L-Isoleucine <=> (S)-3-Methyl-2-oxopentanoate + L-Glutamate  (cytoplasm)
   Genes: COBRAProtein282 [HMPREF0545_RS09085]

2. leucine transaminase, EC 2.6.1.6
   2-Oxoglutarate + L-Leucine <=> 4-Methyl-2-oxopentanoate + L-Glutamate  (cytoplasm)
   Genes: COBRAProtein282 [HMPREF0545_RS09085]

3. L-2-hydroxyisocaproate dehydrogenase, EC 1.1.1.1
   4-Methyl-2-oxopentanoate + H+ + NADH <=> L-2-hydroxyisocaproate + NAD+  (cytoplasm)
   Genes: COBRAProtein1 [HMPREF0545_RS07550]

4. valine transaminase, EC 2.6.1.42
   2-Oxoglutarate + L-Valine <=> 3-Methyl-2-oxobutanoate + L-Glutamate  (cytoplasm)
   Genes: COBRAProtein282 [HMPREF0545_RS09085]

Genes: COBRAProtein1, COBRAProtein282

Subsystem: Valine, leucine and isoleucine biosynthesis